MNXR122694: geranyl acetate esterase

Reaction: (2E)-geranyl acetate + H2O = H(+) + acetate + (2E)-geraniol
Mass and charge balanced.
Compounds:
- (2E)-geranyl acetate (MNXM1372108; chebi:5331), C12H20O2, charge 0, SMILES CC(=O)OC/C=C(\C)CCC=C(C)C
- H2O (WATER; mnx:WATER), H2O, charge 0, SMILES [H]O[H]
- H(+) (MNXM1; mnx:PROTON), H, charge 1, SMILES [H+]
- acetate (MNXM26; chebi:30089), C2H3O2, charge -1, SMILES CC(=O)[O-]
- (2E)-geraniol (MNXM740315; chebi:17447), C10H18O, charge 0, SMILES CC(C)=CCC/C(C)=C/CO
EC numbers: 3.1.1

The same reaction in each source database:
- MetaCyc RXN-9194 (geranyl acetate esterase): geranyl acetate + H2O => H+ + geraniol + acetate
- ModelSEED rxn25434 (RXN-9194.c; geranyl acetate esterase): H2O + Geranyl acetate = Acetate + H+ + Geraniol
